A compound

## Classification
Endocrine disrupting compounds > Pesticides and herbicides > Dithiocarbamate pesticides
Pesticides > Pesticides > Fungicides > Dithiocarbamate fungicides

Name of this compound: Manzeb
KEGG compound C15225
Also called: Mancozeb

## Cross-references
CAS: 8018-01-7
PubChem: 17396222
ChEBI: 52492
NIKKAJI: J356.728A
